# N-(2,3-dihydro-1,4-benzodioxin-2-ylmethyl)-2-(2,6-dimethoxyphenoxy)ethanamine
Type: chemical
Organism: Homo sapiens
Identifier: CHEBI:64098

Targets:
N-(2,3-dihydro-1,4-benzodioxin-2-ylmethyl)-2-(2,6-dimethoxyphenoxy)ethanamine (chemical) down-regulates the activity of ADRA1A by chemical inhibition. PMID 7651358
N-(2,3-dihydro-1,4-benzodioxin-2-ylmethyl)-2-(2,6-dimethoxyphenoxy)ethanamine (chemical) down-regulates the activity of ADRA1B by chemical inhibition. PMID 7651358
N-(2,3-dihydro-1,4-benzodioxin-2-ylmethyl)-2-(2,6-dimethoxyphenoxy)ethanamine (chemical) down-regulates the activity of ADRA1D by chemical inhibition. PMID 7651358